[3H]-almorexant
Type: synthetic organic

Targets:
- OX1 receptor [HCRTR1] (antagonist; pKd 8.6-8.9; human; PMID 19542319, 20404073)
- OX2 receptor [HCRTR2] (antagonist; pKd 8.9-9.8; human; PMID 19542319, 20404073)